Type: protein
Organism: Homo sapiens

Targets:
- [this protein] destabilizes CDKN1A by polyubiquitination. PMID 23026136
- [this protein] destabilizes EGFR by polyubiquitination. PMID 23418353
- [this protein] destabilizes FXN by ubiquitination. PMID 28228265

Regulator: RNF126
Identifier: Q9BV68
Protein name: E3 ubiquitin-protein ligase RNF126